Ddah1 (MGI:MGI:1916469)
Organism: Mus musculus
Type: Gene Ontology causal activity model

Annotated activities:
- Ddah1 has dimethylargininase activity [PMID 12441345, PMID 37296100]
- Ddah1 acts causally upstream of or within protein nitrosylation [PMID 12441345]
- Ddah1 acts causally upstream of or within nitric oxide biosynthetic process [PMID 12441345]
- Ddah1 has zinc ion binding [PMID 12441345]
Other statements:
- Ddah1 (located in mitochondrion) [PMID 18614015]